3-O-(beta-D-galactosyl-(1->3)-beta-D-galactosyl-(1->4)-beta-D-2-O-phosphoxylosyl)-L-seryl-[protein] (cpd42721) in ModelSEED biochemistry

Formed in:
- ATP + 3-O-(beta-D-galactosyl-(1->3)-beta-D-galactosyl-(1->4)-beta-D-xylosyl)-L-seryl-[protein] <=> ADP + H+ + 3-O-(beta-D-galactosyl-(1->3)-beta-D-galactosyl-(1->4)-beta-D-2-O-phosphoxylosyl)-L-seryl-[protein] (rxn49280)
Consumed in:
- UDPglucuronate + 3-O-(beta-D-galactosyl-(1->3)-beta-D-galactosyl-(1->4)-beta-D-2-O-phosphoxylosyl)-L-seryl-[protein] <=> UDP + H+ + 3-O-[beta-D-GlcA-(1->3)-beta-D-Gal-(1->3)-beta-D-Gal-(1->4)-beta-D-2-O-P-Xyl]-L-seryl-[protein] (rxn54111)